N-(3-aminopropyl)-N-(1-(5-benzyl-3-methyl-4-oxo-(1,2)thiazolo(5,4-d)pyrimidin-6-yl)-2-methylpropyl)-4-methylbenzamide
Homo sapiens, Comparative Toxicogenomics Database, MeSH C568512

N-(3-aminopropyl)-N-(1-(5-benzyl-3-methyl-4-oxo-(1,2)thiazolo(5,4-d)pyrimidin-6-yl)-2-methylpropyl)-4-methylbenzamide results in decreased activity of protein:
- ALOX5, KIF11, SSTR1 (PMID 21899292)

N-(3-aminopropyl)-N-(1-(5-benzyl-3-methyl-4-oxo-(1,2)thiazolo(5,4-d)pyrimidin-6-yl)-2-methylpropyl)-4-methylbenzamide results in increased cleavage of protein:
- CASP3 (PMID 21899292)

Effects on cell and tissue processes:
- N-(3-aminopropyl)-N-(1-(5-benzyl-3-methyl-4-oxo-(1,2)thiazolo(5,4-d)pyrimidin-6-yl)-2-methylpropyl)-4-methylbenzamide results in increased cell population proliferation, in Colon, Cell Line, Tumor (PMID 21899292)
